sulfur oxidation II (Fe+3-dependent) (MetaCyc pathway; reactions matched in BKMS-react)

- no enzyme assigned: sulfite + Fe3+ + H2O = H+ + sulfate + Fe2+
   note: natural substrates
   ids: MetaCyc FESO3OXI-RXN
- no enzyme assigned: S-sulfanylglutathione + Fe3+ + H2O = H+ + sulfite + glutathione + Fe2+
   note: natural substrates
   ids: MetaCyc SULFFEOXIDO-RXN
- no enzyme assigned: sulfur(0) + glutathione = S-sulfanylglutathione
   note: natural substrates
   ids: MetaCyc SULFUR-DIOXYGENASE-RXN
Gene names in square brackets are Swiss-Prot proteins with that EC number.